CRLS1 (cardiolipin synthase 1)
Signalling relations curated in SPIKE. Organism: Homo sapiens.

Interacts with: HPCAL1 (IP) [PMID 16713569]